Relations between molecules in a Homo sapiens pathway from NCI Pathway Interaction Database (part 4 of 4).
These relations were computed from reaction records, so a cited paper may support only one of the underlying steps.

- SRC changes the state of PRKCA [PMID 1334462, 1708307, 2196173, 8125934, 8316840, 8319594 and 26 more]; PRKCB [PMID 1334462, 1708307, 2196173, 8125934, 8316840, 8319594 and 20 more]; PRKCD [PMID 1334462, 1708307, 2196173, 7499357, 7935392, 8125934 and 103 more]; PRKCE [PMID 1334462, 1708307, 2196173, 7737351, 8125934, 8316840 and 25 more]; PRKCG [PMID 1708307, 8125934, 8316840, 8319594, 8903320, 9115251 and 16 more]; PRKCH [PMID 1708307, 8125934, 8316840, 8319594, 8903320, 9115251 and 14 more]; PRKCQ [PMID 1334462, 1708307, 2196173, 3919143, 8125934, 8316840 and 27 more]; PRRT2 [PMID 1708307, 8125934, 8316840, 8903320, 9115251, 9398617 and 15 more]; RAC1 [PMID 1374684, 1381348, 1652056, 2466336, 2833705, 7479768 and 323 more]; RASGRP1 [PMID 1334462, 1708307, 2196173, 8125934, 8316840, 8903320 and 21 more]; RASGRP2 [PMID 1334462, 1708307, 2196173, 8125934, 8316840, 8903320 and 21 more]; RRAS [PMID 1708307, 7997267, 8125934, 8316840, 8903320, 9032297 and 29 more]; SGK1 [PMID 1652056, 7982920, 8052307, 9029085, 9307042, 9593664 and 25 more]; SOS1 [PMID 1374684, 1381348, 1652056, 2466336, 2833705, 7543144 and 167 more]; TRPC3 [PMID 1334462, 1708307, 2196173, 8125934, 8316840, 8903320 and 19 more]; VAV2 [PMID 1374684, 1381348, 1652056, 2466336, 2833705, 7543144 and 164 more]; WASF1 [PMID 1374684, 1381348, 1652056, 2466336, 2833705, 7543144 and 152 more].
- STIM1 changes the state of ORAI1 [PMID 16906149].
- SYK changes the state of ARFGAP1 [PMID 1319997, 1708307, 2558572, 3144974, 8125934, 8316840 and 21 more]; CALM1, CALM2, CALM3 [PMID 1319997, 1708307, 2558572, 3144974, 8125934, 8316840 and 23 more]; CHN2 [PMID 1319997, 1708307, 2558572, 3144974, 8125934, 8316840 and 21 more]; HRAS [PMID 1319997, 1379346, 1708307, 2558572, 3144974, 7637786 and 51 more]; KRAS [PMID 1319997, 1708307, 2558572, 3144974, 8125934, 8316840 and 27 more]; NFATC2 [PMID 1319997, 1708307, 2558572, 3144974, 8125934, 8316840 and 21 more]; NRAS [PMID 1319997, 1379346, 1708307, 2558572, 3144974, 8125934 and 31 more]; PRKCA [PMID 1319997, 1374290, 1376928, 1599430, 1705565, 1708307 and 48 more]; PRKCB [PMID 1319997, 1374290, 1376928, 1599430, 1705565, 1708307 and 39 more]; PRKCD [PMID 1319997, 1374290, 1376928, 1599430, 1705565, 1708307 and 38 more]; PRKCE [PMID 1319997, 1374290, 1376928, 1599430, 1705565, 1708307 and 38 more]; PRKCG [PMID 1319997, 1374290, 1376928, 1599430, 1705565, 1708307 and 35 more]; PRKCH [PMID 1319997, 1374290, 1376928, 1599430, 1705565, 1708307 and 32 more]; PRKCQ [PMID 1319997, 1374290, 1376928, 1599430, 1705565, 1708307 and 38 more]; PRRT2 [PMID 1319997, 1708307, 2558572, 3144974, 8125934, 8316840 and 22 more]; RASGRP1 [PMID 1319997, 1374290, 1376928, 1599430, 1705565, 1708307 and 40 more]; RASGRP2 [PMID 1319997, 1374290, 1376928, 1599430, 1705565, 1708307 and 34 more]; RRAS [PMID 1319997, 1708307, 2558572, 3144974, 8125934, 8316840 and 29 more]; TRPC3 [PMID 1319997, 1374290, 1376928, 1599430, 1705565, 1708307 and 36 more].
- Each of TRAC, TRBC1 changes the state of CALM1, CALM2, CALM3 [PMID 1883394, 8125934, 9846481, 10677043, 11287959, 11972023 and 13 more]; CAMK2A [PMID 1883394, 8125934, 9846481, 10677043, 10777564, 11287959 and 16 more]; CD80, CD86 [PMID 7568038]; CSK [PMID 10790433]; CSNK1A1, NFATC3 [PMID 1883394, 8125934, 9630228, 9846481, 10677043, 11287959 and 11 more]; FKBP1A [PMID 1715244, 1883394, 8125934, 9846481, 10677043, 11287959 and 11 more]; GRAP2 [PMID 7544353, 8034711, 8195151, 8246987, 8702662, 8892604 and 8 more]; MAPK1, MAPK3 [PMID 1330321, 1883394, 7898932, 7992057, 8125934, 8223433 and 84 more]; NFATC2 [PMID 1883394, 8125934, 9846481, 10677043, 10788511, 11030334 and 14 more]; NOS3 [PMID 1883394, 8125934, 9846481, 10677043, 11287959, 11972023 and 11 more]; PIK3CA [PMID 7544353, 8034711, 8195151, 8246987, 9312149, 9489702 and 1 more]; PPP3CB [PMID 1883394, 8125934, 9846481, 10677043, 11287959, 11972023 and 11 more]; PRKCA [PMID 1883394, 8125934, 8486706, 8903320, 9296496, 9398617 and 21 more]; PRKCB [PMID 1883394, 8125934, 8903320, 9296496, 9846481, 10327068 and 16 more]; PRKCD [PMID 1883394, 8125934, 9846481, 10677043, 11171046, 11287959 and 12 more]; PRKCG [PMID 1883394, 8125934, 9296496, 9846481, 10677043, 11287959 and 12 more]; PRKCQ [PMID 3919143, 10652356, 11376344, 11956228, 12473184, 12738795 and 2 more]; PRRT2 [PMID 1883394, 8125934, 9846481, 10677043, 11287959, 11532940 and 11 more]; PTK2B [PMID 1883394, 8125934, 9846481, 10677043, 11287959, 11972023 and 12 more]; PTK2 [PMID 1883394, 8125934, 9846481, 10583594, 10677043, 11287959 and 11 more]; RASGRP2 [PMID 1883394, 8125934, 9846481, 10677043, 10918068, 11287959 and 12 more]; SPHK1 [PMID 1883394, 8125934, 9846481, 10463951, 10677043, 11287959 and 11 more].
- TRAF6 changes the state of CHUK [PMID 8614802, 8638164, 9008162, 9689078, 9744859, 10094049 and 44 more]; IKBKB [PMID 8614802, 8638164, 9008162, 9689078, 9744859, 10022904 and 45 more]; IKBKG [PMID 1381359, 8614802, 8638164, 9008162, 9689078, 9744859 and 56 more].
- TRPC6 changes the state of CALM1 [PMID 1309948, 1883394, 2457808, 2844759, 5961668, 6122609 and 88 more]; CALM2, CALM3 [PMID 1883394, 8125934, 9846481, 10677043, 11287959, 11972023 and 13 more]; CAMK2A [PMID 1883394, 8125934, 9846481, 10677043, 10777564, 11287959 and 16 more]; CSNK1A1 [PMID 1883394, 8125934, 9630228, 9846481, 10677043, 11287959 and 11 more]; FKBP1A [PMID 1715244, 1883394, 8125934, 9846481, 10677043, 11287959 and 11 more]; MAPK1, MAPK3 [PMID 1330321, 1883394, 7898932, 7992057, 8125934, 8223433 and 84 more]; NFATC2 [PMID 1309948, 1883394, 2457808, 2844759, 5961668, 6218823 and 74 more]; NFATC3 [PMID 1309948, 1883394, 2457808, 2844759, 5961668, 6218823 and 71 more]; NOS3 [PMID 1883394, 8125934, 9846481, 10677043, 11287959, 11972023 and 11 more]; PPP3CB [PMID 1309948, 1883394, 2457808, 2844759, 5961668, 6218823 and 75 more]; PRKCA [PMID 1309948, 1883394, 2457808, 2844759, 5961668, 6218823 and 82 more]; PRKCB [PMID 1309948, 1883394, 2457808, 2844759, 5961668, 6218823 and 76 more]; PRKCD [PMID 1309948, 1883394, 2457808, 2844759, 5961668, 6218823 and 68 more]; PRKCG [PMID 1883394, 8125934, 9296496, 9846481, 10677043, 11287959 and 12 more]; PRRT2 [PMID 1883394, 8125934, 9846481, 10677043, 11287959, 11532940 and 11 more]; PTK2B [PMID 1883394, 8125934, 9846481, 10677043, 11287959, 11972023 and 12 more]; PTK2 [PMID 1883394, 8125934, 9846481, 10583594, 10640419, 10677043 and 17 more]; RASGRP2 [PMID 1309948, 1883394, 2457808, 2844759, 5961668, 6218823 and 73 more]; SPHK1 [PMID 1883394, 8125934, 9846481, 10463951, 10677043, 11287959 and 11 more].
- TRPV6 changes the state of CALM1 [PMID 1309948, 1883394, 2457808, 2844759, 5961668, 6122609 and 89 more]; CALM2, CALM3 [PMID 1883394, 8125934, 9846481, 10677043, 11287959, 11972023 and 13 more]; CAMK2A [PMID 1883394, 8125934, 9846481, 10677043, 10777564, 11287959 and 16 more]; CSNK1A1 [PMID 1883394, 8125934, 9630228, 9846481, 10677043, 11287959 and 11 more]; FKBP1A [PMID 1715244, 1883394, 8125934, 9846481, 10677043, 11287959 and 11 more]; MAPK1, MAPK3 [PMID 1330321, 1883394, 7898932, 7992057, 8125934, 8223433 and 84 more]; NFATC2 [PMID 1309948, 1883394, 2457808, 2844759, 5961668, 6218823 and 74 more]; NFATC3 [PMID 1309948, 1883394, 2457808, 2844759, 5961668, 6218823 and 71 more]; NOS3 [PMID 1883394, 8125934, 9846481, 10677043, 11287959, 11972023 and 11 more]; PPP3CB [PMID 1309948, 1883394, 2457808, 2844759, 5961668, 6218823 and 75 more]; PRKCA [PMID 1309948, 1883394, 2457808, 2844759, 5961668, 6218823 and 82 more]; PRKCB [PMID 1309948, 1883394, 2457808, 2844759, 5961668, 6218823 and 76 more]; PRKCD [PMID 1309948, 1883394, 2457808, 2844759, 5961668, 6218823 and 69 more]; PRKCG [PMID 1883394, 8125934, 9296496, 9846481, 10677043, 11287959 and 12 more]; PRRT2 [PMID 1883394, 8125934, 9846481, 10677043, 11287959, 11532940 and 11 more]; PTK2B [PMID 1883394, 8125934, 9846481, 10677043, 11287959, 11972023 and 12 more]; PTK2 [PMID 1883394, 8125934, 9846481, 10583594, 10640419, 10677043 and 51 more]; RASGRP2 [PMID 1309948, 1883394, 2457808, 2844759, 5961668, 6218823 and 73 more]; SPHK1 [PMID 1883394, 8125934, 9846481, 10463951, 10677043, 11287959 and 11 more].
- VAV1 changes the state of ABI1 [PMID 1372019, 1374684, 1381348, 1652056, 2466336, 2833705 and 168 more]; ABI2, WASF1 [PMID 1372019, 1374684, 1381348, 1652056, 2466336, 2833705 and 156 more]; ADAP1 [PMID 1652056, 7982920, 8052307, 9029085, 9307042, 9593664 and 24 more]; AKT1 [PMID 1372019, 1374684, 1381348, 1652056, 2466336, 2833705 and 188 more]; AKT2 [PMID 1372019, 1374684, 1381348, 1652056, 2466336, 2833705 and 154 more]; AKT3 [PMID 1372019, 1374684, 1381348, 1652056, 2466336, 2833705 and 149 more]; APC, ARHGEF4 [PMID 1652056, 7982920, 8052307, 9029085, 9307042, 9593664 and 24 more]; ARAP3 [PMID 1652056, 7982920, 8052307, 9029085, 9307042, 9593664 and 24 more]; ARF6 [PMID 1652056, 7982920, 8052307, 9029085, 9307042, 9593664 and 27 more]; ARFGAP1 [PMID 1708307, 8125934, 8316840, 8903320, 9115251, 9388229 and 14 more]; BRK1, CYFIP2, NCKAP1, WASF2 [PMID 1372019, 1374684, 1381348, 1652056, 2466336, 2833705 and 164 more]; BTK [PMID 1372019, 1374684, 1381348, 1652056, 2466336, 2833705 and 161 more]; CALM1, CALM2, CALM3 [PMID 1708307, 8125934, 8316840, 8903320, 9115251, 9398617 and 16 more]; CHN2 [PMID 1708307, 8125934, 8316840, 8903320, 9115251, 9398617 and 14 more]; CYTH1 [PMID 1652056, 7982920, 8052307, 9029085, 9072969, 9307042 and 25 more]; CYTH2 [PMID 1652056, 7982920, 8052307, 9029085, 9072969, 9307042 and 27 more]; CYTH3 [PMID 1652056, 7982920, 8052307, 9029085, 9072969, 9307042 and 28 more]; DOK1 [PMID 1652056, 7982920, 8052307, 9029085, 9307042, 9593664 and 25 more]; EPS8 [PMID 1652056, 7982920, 8052307, 9029085, 9307042, 9593664 and 29 more]; GAB1 [PMID 1372019, 1374684, 1381348, 1652056, 2466336, 2833705 and 152 more]; GSN [PMID 1652056, 7982920, 8052307, 8744948, 9029085, 9307042 and 24 more]; HRAS [PMID 1371879, 1377053, 1379346, 1549362, 1569084, 1652056 and 202 more]; ITK [PMID 1652056, 7518558, 7982920, 8052307, 8629002, 8630736 and 29 more]; KRAS [PMID 1371879, 1377053, 1569084, 1708307, 1721591, 1898771 and 117 more]; MTOR [PMID 1652056, 7982920, 8052307, 9029085, 9307042, 9593664 and 27 more]; NFATC2 [PMID 1708307, 8125934, 8316840, 8903320, 9115251, 9398617 and 14 more]; NRAS [PMID 1371879, 1377053, 1379346, 1569084, 1708307, 1721591 and 125 more]; PDPK1 [PMID 1372019, 1374684, 1381348, 1652056, 2466336, 2833705 and 151 more]; PIK3CA [PMID 1375946, 1381348, 1652056, 1718989, 7499247, 7513258 and 55 more]; PRKCA [PMID 1374290, 1376928, 1599430, 1705565, 1708307, 2011584 and 47 more].
- VAV1 changes the state of PRKCB [PMID 1374290, 1376928, 1599430, 1705565, 1708307, 2011584 and 38 more]; PRKCD [PMID 1374290, 1376928, 1599430, 1705565, 1708307, 2011584 and 47 more]; PRKCE [PMID 1374290, 1376928, 1599430, 1705565, 1708307, 2011584 and 38 more]; PRKCG [PMID 1374290, 1376928, 1599430, 1705565, 1708307, 2011584 and 28 more]; PRKCH [PMID 1374290, 1376928, 1599430, 1705565, 1708307, 2011584 and 25 more]; PRKCQ [PMID 1374290, 1376928, 1599430, 1705565, 1708307, 2011584 and 40 more]; PRRT2 [PMID 1708307, 8125934, 8316840, 8903320, 9115251, 9398617 and 15 more]; RAC1 [PMID 1372019, 1374684, 1381348, 1652056, 2466336, 2833705 and 385 more]; RASGRP1 [PMID 1374290, 1376928, 1599430, 1705565, 1708307, 2011584 and 41 more]; RASGRP2 [PMID 1374290, 1376928, 1599430, 1705565, 1708307, 2011584 and 35 more]; RRAS [PMID 1708307, 8125934, 8316840, 8903320, 9115251, 9228027 and 22 more]; SGK1 [PMID 1652056, 7982920, 8052307, 9029085, 9307042, 9593664 and 25 more]; SOS1 [PMID 1372019, 1374684, 1381348, 1652056, 2466336, 2833705 and 158 more]; TRPC3 [PMID 1374290, 1376928, 1599430, 1705565, 1708307, 2011584 and 36 more]; VAV2 [PMID 1372019, 1374684, 1381348, 1652056, 2466336, 2833705 and 152 more].
- YES1 changes the state of ARFGAP1 [PMID 1708307, 8125934, 8316840, 8903320, 9115251, 9388229 and 14 more]; CALM1, CALM2, CALM3 [PMID 1708307, 8125934, 8316840, 8903320, 9115251, 9398617 and 16 more]; CHN2 [PMID 1708307, 8125934, 8316840, 8903320, 9115251, 9398617 and 14 more]; HRAS [PMID 1379346, 1708307, 7637786, 7684828, 7828890, 8125934 and 44 more]; KRAS [PMID 1708307, 8125934, 8316840, 8903320, 9115251, 9398617 and 18 more]; NFATC2 [PMID 1708307, 8125934, 8316840, 8903320, 9115251, 9398617 and 14 more]; NRAS [PMID 1379346, 1708307, 8125934, 8316840, 8903320, 9115251 and 24 more]; PRKCA [PMID 1334462, 1708307, 2196173, 8125934, 8316840, 8319594 and 26 more]; PRKCB [PMID 1334462, 1708307, 2196173, 8125934, 8316840, 8319594 and 20 more]; PRKCD [PMID 1334462, 1708307, 2196173, 7499357, 7935392, 8125934 and 35 more]; PRKCE [PMID 1334462, 1708307, 2196173, 7737351, 8125934, 8316840 and 25 more]; PRKCG [PMID 1708307, 8125934, 8316840, 8319594, 8903320, 9115251 and 16 more]; PRKCH [PMID 1708307, 8125934, 8316840, 8319594, 8903320, 9115251 and 14 more]; PRKCQ [PMID 1334462, 1708307, 2196173, 3919143, 8125934, 8316840 and 27 more]; PRRT2 [PMID 1708307, 8125934, 8316840, 8903320, 9115251, 9398617 and 15 more]; RASGRP1 [PMID 1334462, 1708307, 2196173, 8125934, 8316840, 8903320 and 21 more]; RASGRP2 [PMID 1334462, 1708307, 2196173, 8125934, 8316840, 8903320 and 21 more]; RRAS [PMID 1708307, 7997267, 8125934, 8316840, 8903320, 9032297 and 26 more]; TRPC3 [PMID 1334462, 1708307, 2196173, 8125934, 8316840, 8903320 and 19 more].
- ZAP70 changes the state of ARFGAP1 [PMID 1708307, 8125934, 8316840, 8903320, 9115251, 9388229 and 14 more]; CALM1, CALM2, CALM3 [PMID 1708307, 1883394, 8125934, 8316840, 8903320, 9115251 and 31 more]; CAMK2A [PMID 1883394, 8125934, 9846481, 10677043, 10777564, 11287959 and 16 more]; CHN2 [PMID 1708307, 8125934, 8316840, 8903320, 9115251, 9398617 and 14 more]; CSK [PMID 10790433]; CSNK1A1, NFATC3 [PMID 1883394, 8125934, 9630228, 9846481, 10677043, 11287959 and 11 more]; FKBP1A [PMID 1715244, 1883394, 8125934, 9846481, 10677043, 11287959 and 11 more]; GRAP2 [PMID 8702662, 8892604, 9233604, 9647226, 10903746, 11048639 and 1 more]; HRAS [PMID 1379346, 1708307, 7637786, 7684828, 7828890, 8125934 and 44 more]; KRAS [PMID 1708307, 8125934, 8316840, 8903320, 9115251, 9398617 and 16 more]; MAPK1, MAPK3 [PMID 1330321, 1883394, 7898932, 7992057, 8125934, 8223433 and 84 more]; NFATC2 [PMID 1708307, 1883394, 8125934, 8316840, 8903320, 9115251 and 32 more]; NOS3 [PMID 1883394, 8125934, 9846481, 10677043, 11287959, 11972023 and 11 more]; NRAS [PMID 1379346, 1708307, 8125934, 8316840, 8903320, 9115251 and 24 more]; PPP3CB [PMID 1883394, 8125934, 9846481, 10677043, 11287959, 11972023 and 11 more]; PRKCA [PMID 1708307, 1883394, 8125934, 8316840, 8319594, 8486706 and 37 more]; PRKCB [PMID 1708307, 1883394, 8125934, 8316840, 8319594, 8903320 and 33 more]; PRKCD [PMID 1708307, 1883394, 7935392, 8125934, 8316840, 8319594 and 37 more]; PRKCE [PMID 1708307, 7737351, 8125934, 8316840, 8319594, 8486706 and 20 more]; PRKCG [PMID 1708307, 1883394, 8125934, 8316840, 8319594, 8903320 and 31 more]; PRKCH [PMID 1708307, 8125934, 8316840, 8319594, 8903320, 9115251 and 14 more]; PRKCQ [PMID 1708307, 3919143, 8125934, 8316840, 8319594, 8903320 and 20 more]; PRRT2 [PMID 1708307, 1883394, 8125934, 8316840, 8903320, 9115251 and 30 more]; PTK2B [PMID 1883394, 8125934, 9846481, 10677043, 11287959, 11972023 and 12 more]; PTK2 [PMID 1883394, 8125934, 9846481, 10583594, 10677043, 11287959 and 11 more]; RASGRP1 [PMID 1708307, 8125934, 8316840, 8903320, 9115251, 9398617 and 15 more]; RASGRP2 [PMID 1708307, 1883394, 8125934, 8316840, 8903320, 9115251 and 30 more]; RRAS [PMID 1708307, 8125934, 8316840, 8903320, 9115251, 9228027 and 22 more]; SPHK1 [PMID 1883394, 8125934, 9846481, 10463951, 10677043, 11287959 and 11 more]; TRPC3 [PMID 1708307, 8125934, 8316840, 8903320, 9115251, 9398617 and 14 more].
- B2M controls phosphorylation of CD28 [PMID 7568038]; LAT [PMID 9489702, 10072481, 10562325, 10640739, 11368773, 11752630 and 2 more]; LCP2 [PMID 8702662, 8892604, 8995445, 10026222, 17420479, 19592646]; PAG1 [PMID 10790433]; PTPN6 [PMID 8114715]; SHC1 [PMID 9710204]; VAV1 [PMID 8627172, 9438848, 9822663, 15933714, 16169499].
- Each of CD247, CD3D, CD3E, CD3G, TRAC, TRBC1 controls phosphorylation of CD28 [PMID 7568038]; LAT [PMID 9489702, 10562325, 10640739, 10811803, 11368773, 11752630 and 2 more]; LCP2 [PMID 8702662, 8892604, 17652306]; PAG1 [PMID 10790433]; PTPN6 [PMID 8114715]; SHC1 [PMID 9710204]; VAV1 [PMID 8627172, 9438848, 9822663, 15933714, 16169499].
- Each of CD28, CD80, CD86 controls phosphorylation of CD247, CD3D, CD3E [PMID 2470098, 8642247, 8898939, 9677202, 9692882, 9924026 and 3 more]; ZAP70 [PMID 7509083, 8176201, 8642247, 9692882, 10318843].
- Each of CD4, HLA-DRA, HLA-DRB1 controls phosphorylation of CD28 [PMID 7568038]; LAT [PMID 9489702, 10562325, 10640739, 10811803, 11368773, 11752630 and 2 more]; PAG1 [PMID 10790433]; PTPN6 [PMID 8114715]; VAV1 [PMID 8627172, 9438848, 9822663, 15933714, 16169499].
- Each of CD8A, CD8B, HLA-A controls phosphorylation of CD28 [PMID 7568038]; LAT [PMID 9489702, 10562325, 10640739, 11368773, 12186560]; LCP2 [PMID 8702662, 8892604]; PAG1 [PMID 10790433]; PTPN6 [PMID 8114715]; SHC1 [PMID 9710204]; VAV1 [PMID 8627172, 9438848, 9822663, 15933714, 16169499].
- CSK controls phosphorylation of FYN [PMID 1533589, 1696179, 1699196, 1985196, 2415973, 7477410 and 29 more]; LCK [PMID 1639064, 1696179, 2141684, 2415973, 2503711, 3352600 and 74 more].
- FYN controls phosphorylation of VAV1 [PMID 1381360, 8627172, 9047237, 9438848, 9799234, 9822663 and 3 more].
- ITK controls phosphorylation of LAT [PMID 9489702, 10562325, 10640739, 11368773, 12186560].
- LCK controls phosphorylation of CD28 [PMID 7568038, 8673699, 14647476]; LAT [PMID 9489702, 10072481, 10562325, 10640739, 10811803, 11368773 and 6 more]; LCP2 [PMID 8702662, 8892604, 8995445, 9047237, 10026222, 10477581 and 25 more]; PAG1 [PMID 10790433]; PTPN6 [PMID 7512963, 8114715, 10488096, 12468540, 14551136, 14699166 and 36 more]; SHC1 [PMID 2000405, 8119884, 8294403, 9121430, 9566877, 9710204 and 13 more]; VAV1 [PMID 1381360, 8627172, 9047237, 9438848, 9799234, 9822663 and 18 more].
- PAG1 controls phosphorylation of FYN [PMID 8700169]; LCK [PMID 1639064, 10360179, 11827988, 12036857, 12519755, 15489910 and 4 more].
- PDPK1 controls phosphorylation of AKT1 [PMID 7637810, 8524413, 8617294, 8978681, 9065430, 9094314 and 1399 more].
- PRKCQ controls phosphorylation of RASGRP1 [PMID 9819387, 15657177, 15899849].
- PTPN6 controls phosphorylation of FYN, LCK [PMID 8790380].
- ZAP70 controls phosphorylation of LAT [PMID 9489702, 10395678, 10562325, 10640739, 10811803, 11094261 and 27 more]; LCP2 [PMID 8702662, 8892604, 9047237, 11046020, 12817019, 15388330 and 21 more]; PAG1 [PMID 10790433]; SHC1 [PMID 9121430, 9566877, 9685404, 9710204, 9741627, 9813159 and 10 more]; VAV1 [PMID 8627172, 9047237, 9438848, 9822663, 10395678, 11094261 and 3 more].
- Each of B2M, CD8A, CD8B, HLA-A, ZAP70 controls transport of PRKCQ [PMID 11956228, 14764585]; VAV1 [PMID 8627172, 9438848, 9822663, 15933714, 16169499].
- Each of CD247, CD3D, CD3E, CD3G, TRAC, TRBC1 controls transport of PRKCQ [PMID 3919143, 10652356, 11376344, 11956228, 12738795, 14764585]; VAV1 [PMID 8627172, 9438848, 9822663, 15933714, 16169499].
- Each of CD4, HLA-DRA, HLA-DRB1 controls transport of VAV1 [PMID 8627172, 9438848, 9822663, 15933714, 16169499].
- FYN controls transport of VAV1 [PMID 1381360, 8627172, 9438848, 9799234, 9822663, 12829242 and 2 more].
- Each of GRAP2, LAT, LCP2, PIK3CA, VAV1 controls transport of PRKCQ [PMID 11956228, 14764585].
- LCK controls transport of PRKCQ [PMID 3919143, 10652356, 11376344, 11956228, 12738795, 14764585]; VAV1 [PMID 1381360, 8627172, 9438848, 9799234, 9822663, 12829242 and 2 more].
- PDPK1 controls transport of AKT1 [PMID 8524413, 8617294, 8978681, 9065430, 9094314, 9108028 and 28 more].
- PRKCQ controls transport of RASGRP1 [PMID 9819387, 15899849].
- Each of B2M, CD247, CD28, CD3D, CD3E, CD3G, CD80, CD86, CD8A, CD8B, HLA-A, TRAC, TRBC1 controls expression of PRF1 [PMID 12732656].
- Each of GAB1, GRAP2, GRB2, HRAS, JAK1, KRAS, LAT, LCK, LCP2, NRAS, PDGFB, PDGFRB, SOS1, SRC, VAV1 catalyses a step that precedes the step catalysed by JAK2, SHC1 [PMID 1652056, 7556092, 7982920, 8052307, 8643691, 9029085 and 34 more].
- PIK3CA catalyses a step that precedes the step catalysed by JAK2, SHC1 [PMID 1652056, 7556092, 7982920, 8052307, 8643691, 8744948 and 36 more].
- Each of BLK, CBL, FGR, FYN, GRAP2, HCK, ITK, KIRREL1, LAT, LCK, LCP2, NPHS1, NPHS2, PDGFB, PDGFRB, SRC, VAV1, YES1, ZAP70 controls production of 1D-myo-inositol 1,4,5-trisphosphate [PMID 1708307, 8125934, 8316840, 8903320, 9115251, 9398617 and 13 more].
- Each of BLNK, BTK, LYN, SYK controls production of 1D-myo-inositol 1,4,5-trisphosphate [PMID 1319997, 1708307, 2558572, 3144974, 8125934, 8316840 and 20 more].
- Each of PLCB1, PLCB2, PLCB3 controls production of 1D-myo-inositol 1,4,5-trisphosphate [PMID 1319997, 1328213, 1708307, 2558572, 3144974, 7683662 and 35 more].
- PLCG1 controls production of 1D-myo-inositol 1,4,5-trisphosphate [PMID 1319997, 1708307, 2558572, 3144974, 7486687, 8050374 and 34 more].
- PLCG2 controls production of 1D-myo-inositol 1,4,5-trisphosphate [PMID 1319997, 1708307, 2558572, 3144974, 8125934, 8316840 and 28 more].
- Each of CD247, CD3D, CD3E, CD3G, CD4, CNGA1, CNGA3, CNGB1, CNGB3, FLNA, GNAI1, GNAI2, GNAI3, GNAO1, GNAZ, HLA-DRA, HLA-DRB1, IFNG, IFNGR1, JAK1, JAK2, LCK, ORAI1, PRKCQ, SH3BP2, TRAC, TRBC1, TRPC3, TRPC6, TRPV6, ZAP70 controls transport of the chemical Ca ++ [PMID 1883394, 8125934, 9846481, 10677043, 11287959, 11972023 and 10 more].
- Found in complexes with one another: B2M, CBL, CD247, CD3D, CD3E, CD3G, CD8A, CD8B, HLA-A, LCK, TRAC, TRBC1, ZAP70 [PMID 11034334, 12040176, 14681455, 15343367, 16418397, 17145893 and 6 more].
- Found in complexes with one another: B2M, CD247, CD3D, CD3E, CD3G, CD8A, CD8B, FYN, HLA-A, TRAC, TRBC1.
- Found in complexes with one another: GRAP2, LAT, LCP2, PIK3CA, VAV1 [PMID 9489702, 15696170, 16938345, 17148460].
- Found in complexes with one another: GRAP2, LAT, LCP2, PLCG1, VAV1 [PMID 9489702, 12040176, 15343367, 15696170, 16938345, 17148460].
- Found in complexes with one another: BCL10, CARD11, MALT1, PDPK1, TRAF6 [PMID 15125833, 15746428, 17098202, 17478723].
- Found in complexes with one another: PDPK1, PRKCQ.
- Found in complexes with one another: CD28, CD80.
- Found in complexes with one another: CD28, CD86.
- Found in complexes with one another: CHUK, IKBKB, IKBKG [PMID 9346485, 9751059, 9751060, 10893415, 11057907, 11971985 and 10 more].
- Found in complexes with one another: GRB2, SHC1, SOS1 [PMID 7556090, 8112292, 9489702, 9716598, 11071869, 11377828 and 7 more].
- Found in complexes with one another: AKT1, MAP3K8.
- Found in complexes with one another: CSK, PAG1.
- Found in complexes with one another: RAP1A, RASSF5.


Pathway: TCR signaling in naïve CD8+ T cells